# phosphatidylinositol-3,4,5-trisphosphate 5-phosphatase 1
KEGG ortholog K03084
Symbol: SHIP1, INPP5D
EC: 3.1.3.86

## Reactions catalysed
Phosphatidylinositol-3,4,5-trisphosphate + H2O <=> 1-Phosphatidyl-1D-myo-inositol 3,4-bisphosphate + Orthophosphate (R09827)

## Pathways
Inositol phosphate metabolism (map00562)
Metabolic pathways (map01100)
Phosphatidylinositol signaling system (map04070)
IgSF CAM signaling (map04517)
B cell receptor signaling pathway (map04662)
Fc epsilon RI signaling pathway (map04664)
Fc gamma R-mediated phagocytosis (map04666)

## Functional classification
KEGG Orthology (KO) > Brite Hierarchies > Protein families: genetic information processing > Membrane trafficking
KEGG Orthology (KO) > Brite Hierarchies > Protein families: genetic information processing > Chromosome and associated proteins
Enzymes > 3. Hydrolases > 3.1  Acting on ester bonds > 3.1.3  Phosphoric-monoester hydrolases > 3.1.3.86  phosphatidylinositol-3,4,5-trisphosphate 5-phosphatase
Membrane trafficking > Endocytosis > Rab GTPases and associated proteins > Rab associated proteins
Chromosome and associated proteins > Eukaryotic type > Histone modification proteins > HDAC complexes > SHIP complex

## Genes in model organisms
Homo sapiens (human): INPP5D
Mus musculus (house mouse): Inpp5d
Rattus norvegicus (rat): Inpp5d
Danio rerio (zebrafish): inpp5d

## Cross-references
GO: 0034485

## References
Drayer AL et al. Cloning and expression of a human placenta inositol 1,3,4,5-tetrakisphosphate and phosphatidylinositol 3,4,5-trisphosphate 5-phosphatase. Biochem Biophys Res Commun 225:243-9 (1996) PMID:8769125
